trans-Dec-2-enoyl-[acp] (Homo sapiens): relations recorded in Recon X
Pathway Commons derived these pairs by rule from the database's reactions. Any PMIDs belong to those reactions, and may not test the pair.

trans-Dec-2-enoyl-[acp] is produced from (R)-3-hydroxydecanoyl-ACP [PMID 7567999]; decanoyl-[acyl-carrier protein] [PMID 7567999].
trans-Dec-2-enoyl-[acp] is used to produce (R)-3-hydroxydecanoyl-ACP [PMID 7567999]; decanoyl-[acyl-carrier protein] [PMID 7567999].